tele-methylhistamine
Mus musculus, Comparative Toxicogenomics Database, MeSH C020404

Effects on cell and tissue processes:
- [bisphenol F affects amine metabolic process] which results in increased abundance of tele-methylhistamine, in Liver (PMID 38685157)
